Capsule polysaccharide biosynthesis in Streptococcus agalactiae serotype Ia (strain ATCC 27591 / A909 / CDC SS700)

Class: Capsule biogenesis

Member: Tyrosine-protein phosphatase CpsB, gene cpsB (SAK_1261), UniProt Q3K0S8, EC 3.1.3.48
  O-phospho-L-tyrosyl-[protein] + H2O = L-tyrosyl-[protein] + phosphate [RHEA:10684]
  Cofactors: Mn(2+)
Member: Capsular polysaccharide biosynthesis protein CpsC, gene cpsC (SAK_1260), UniProt Q3K0S9
  Location: Cell membrane; Multi-pass membrane protein
  Function: Required for CpsD phosphorylation (By similarity). Involved in the regulation of capsular polysaccharide biosynthesis. May be part of a complex that directs the coordinated polymerization and export to the cell surface of the capsular polysaccharide.
Member: Tyrosine-protein kinase CpsD, gene cpsD (SAK_1259), UniProt Q3K0T0, EC 2.7.10.2
  L-tyrosyl-[protein] + ATP = O-phospho-L-tyrosyl-[protein] + ADP + H(+) [RHEA:10596]
  Regulation: Dephosphorylated and activated by CpsB.
